Regulon: NifA regulon
Species: Rhodospirillum rubrum ATCC 11170
Database: RegPrecise 3
Biological process: Nitrogen fixation
Regulator family: Fis
Regulator locus tag: Rru_A0993
Regulog: NifA - Rhodospirillales
Regulator type: Transcription factor
Regulation mode: activator
Size: 27 genes in 6 operons
Method: comparative genomics reconstruction; positions are relative to the first gene's start codon

Regulated operons:
Operon iscN-iscU-nifV-nifW-fixB-fixA-fixC-fixX
  Sites: TGTCGGCTTTCCGACA at -173 (score 5.5); TGTCGGAAAGGCGCCA at -125 (score 4.9)
  iscN (Rru_A2271): Fe-S cofactor nitrogenase synthesis protein IscN
  iscU (Rru_A2270): Nitrogen fixation protein IscU
  nifV (Rru_A2269): Homocitrate synthase (EC 2.3.3.14)
  nifW (Rru_A2268): Nitrogenase-stabilizing/protective protein nifW
  fixB (Rru_A2267): Electron transfer flavoprotein, beta subunit
  fixA (Rru_A2266): Electron transfer flavoprotein, alpha subunit
  fixC (Rru_A2265): Electron-transferring-flavoprotein dehydrogenase
  fixX (Rru_A2264): Ferredoxin-like protein, FixX
Operon draT-draG-PF03960
  Sites: TGTCGCAAACCCGACA at -182 (score 5.7); TGTCGCGGACCCAACA at -152 (score 5.1)
  draT (Rru_A1009): NAD(+)--dinitrogen-reductase ADP-D-ribosyltransferase (EC 2.4.2.37)
  draG (Rru_A1008): ADP-ribosylglycohydrolase (EC 3.2.-.-)
  PF03960 (Rru_A1007): Nitrogenase-associated protein
Operon nifB-fdxN-PF01816-nifZ-nifT-sir2
  Sites: TGTCGATATCCCGACC at -169 (score 4.2); TGTCGTAGACTCTACA at -130 (score 4)
  nifB (Rru_A0994): Nitrogenase FeMo-cofactor synthesis FeS core scaffold and assembly protein NifB
  fdxN (Rru_A0995): 4Fe-4S ferredoxin, nitrogenase-associated
  PF01816 (Rru_A0996): Leucine-rich FeS4 cluster domain protein
  nifZ (Rru_A0997): Nitrogen fixation protein NifZ
  nifT (Rru_A0998): Nitrogen fixation protein nifT
  sir2 (Rru_A0999): Conserved hypothetical protein
Operon ahpC
  Site: GGTCTGCTACCCGACA at -119 (score 4.4)
  ahpC (Rru_A2897): Alkyl hydroperoxide reductase protein C (EC 1.6.4.-)
Operon nifE-nifN-nifX-PF03270-fdxB-nifQ
  Sites: TGTCCGGCTTGCGCCA at -217 (score 4.4); TGTCGTAAACCCGACA at -175 (score 5.4)
  nifE (Rru_A2286): Nitrogenase FeMo-cofactor scaffold and assembly protein NifE
  nifN (Rru_A2285): Nitrogenase FeMo-cofactor scaffold and assembly protein NifN
  nifX (Rru_A2284): Nitrogenase FeMo-cofactor carrier protein NifX
  PF03270 (Rru_A2283): Conserved hypothetical protein, probably related to nitrogen fixation protein
  fdxB (Rru_A2282): Nitrogenase specific ferredoxin III protein FdxB
  nifQ (Rru_A2281): Nitrogenase FeMo-cofactor synthesis molybdenum delivery protein NifQ
Operon nifH-nifD-nifK
  Sites: TGTTGGGTCCGCGACA at -222 (score 5.1); TGTCGGGTTTGCGACA at -192 (score 5.7)
  nifH (Rru_A1010): Nitrogenase (molybdenum-iron) reductase and maturation protein NifH
  nifD (Rru_A1011): Nitrogenase (molybdenum-iron) alpha chain (EC 1.18.6.1)
  nifK (Rru_A1012): Nitrogenase (molybdenum-iron) beta chain (EC 1.18.6.1)
